IFI35: innate immunity interactions
Curated in InnateDB. Organism: Homo sapiens.

BATF interacts with IFI35 (physical association). two hybrid, PMID 8954125; pull down, PMID 8954125